Reaction: ATP + UDP-N-acetylmuramoyl-L-alanyl-D-glutamyl-L-lysine + D-Alanyl-D-serine <-> ADP + Phosphate + UDP-N-acetylmuramoyl-L-alanyl-D-glutamyl-L-lysyl-D-alanyl-D-serine (SABIO-RK)
MetaNetX Reaction: MNXR133957

Enterococcus faecalis: D-alanine---D-alanine ligase (EC 6.3.2.4). Source: ENZYMATIC SYNTHESIS OF ANALOGS OF THE CELL-WALL PRECURSOR. I. KINETICS AND SPECIFICITY OF URIDINE DIPHOSPHO-N-ACETYLMURAMYL-L-ALANYL-D-GLUTAMYL-L-LYSINE:D-ALANYL-D-ALANINE LIGASE (ADENOSINE DIPHOSPHATE) FROM STREPTOCOCCUS FAECALIS R (PMID 14285229).
  - D-Alanyl-D-serine + UDP-N-acetylmuramoyl-L-alanyl-D-glutamyl-L-lysine + ATP => Phosphate + UDP-N-acetylmuramoyl-L-alanyl-D-glutamyl-L-lysyl-D-alanyl-D-serine + ADP; rate law Michaelis-Menten; pH 7.6, 37 °C; concentration(UDP-N-acetylmuramoyl-L-alanyl-D-glutamyl-L-lysine) 0.0001 M, concentration(ATP) 0.001 M, concentration(D-Alanyl-D-serine) 7e-05 to 0.0013 M, Km(D-Alanyl-D-serine) 0.00091 M, concentration(unknown compound) 0.0047 mg/ml
  - UDP-N-acetylmuramoyl-L-alanyl-D-glutamyl-L-lysine + ATP + D-Alanyl-D-serine => ADP + Phosphate + UDP-N-acetylmuramoyl-L-alanyl-D-glutamyl-L-lysyl-D-alanyl-D-serine; inhibited by D-Alanyl-D-alanine; rate law Competitive inhibition; pH 7.6, 37 °C; concentration(ATP) 0.001 M, Km(D-Alanyl-D-serine) 0.0009 M, Km(D-Alanyl-D-alanine) 0.00016 M, concentration(UDP-N-acetylmuramoyl-L-alanyl-D-glutamyl-L-lysine) 0.0001 M